Neomycin, kanamycin and gentamicin biosynthesis in Xylella fastidiosa
Subsystem of Oliveira2022 - GSM Model of the Xylella fastidiosa’s_iMS508 (BioModels MODEL2205020002), a genome-scale metabolic model of Xylella fastidiosa. It holds 1 reaction and 1 gene.

1. ATP+D-Glucose=>ADP+D-Glucose6-phosphate, EC 2.7.1.2
   D-Glucose + ATP => ADP + D-Glucose 6-phosphate  (cytoplasmic)
   Genes: B9J09_RS09330
   KEGG R00299